Purine metabolism (De novo) in an organism that the file does not name
Subsystem of Published model iCR744, a genome-scale metabolic model of an organism that the file does not name. It holds 1 reaction and 2 genes.
The model file names no subsystems; reactions are grouped by the subsystem or pathway that their identifiers have in BiGG, VMH, KEGG or MetaCyc, so a group may be only a fragment of its pathway.

reaction | equation | compartment | EC | gene rule | PMID
phosphoribosylaminoimidazole carboxylase (ATP-dependent) | air + atp + co2 + h2o -> 5aizc + adp + 2 h + pi | cytoplasm | - | Rfer_0196 or Rfer_0197 | -

Genes: Rfer_0196, Rfer_0197